Reaction: N-terminal L-seryl-[protein] + acetyl-CoA = N-terminal N(alpha)-acetyl-L-seryl-[protein] + CoA
Not balanced or not checked.
Compounds:
- N-terminal L-seryl-[protein] (MNXM1090521; rheaG:12703)
- acetyl-CoA (MNXM1104266; chebi:57288), C23H34N7O17P3S, charge -4, SMILES CC(=O)SCCNC(=O)CCNC(=O)[C@H](O)C(C)(C)COP(=O)([O-])OP(=O)([O-])OC[C@H]1O[C@@H](N2C=NC3=C2N=CN=C3N)[C@H](O)[C@@H]1OP(=O)([O-])[O-]
- N-terminal N(alpha)-acetyl-L-seryl-[protein] (MNXM1090522; rheaG:12704)
- CoA (MNXM727276; chebi:57287), C21H32N7O16P3S, charge -4, SMILES CC(C)(COP(=O)([O-])OP(=O)([O-])OC[C@H]1O[C@@H](N2C=NC3=C2N=CN=C3N)[C@H](O)[C@@H]1OP(=O)([O-])[O-])[C@@H](O)C(=O)NCCC(=O)NCCS

The same reaction in each source database:
- Rhea: N-terminal L-seryl-[protein] + acetyl-CoA = N-terminal N(alpha)-acetyl-L-seryl-[protein] + CoA + H(+)

Names: N-terminal amino-acid N(alpha)-acetyltransferase NatA
EC numbers: 2.3.1.255 (N-terminal amino-acid N(alpha)-acetyltransferase NatA)
Source identifiers: Rhea 50504
MetaNetX MNXR169518
